Membrane Transport in an unnamed organism (part 2 of 3)
Subsystem of iBsu1103 (BioModels MODEL2408030002), a genome-scale metabolic model of an unnamed organism. It holds 296 reactions and 210 genes.

- Pyruvate_C3H3O3 [extracellular] + H+_H [extracellular] <-> Pyruvate_C3H3O3 [cytosol] + H+_H [cytosol]. Pyruvate transport via proton symport, no gene assigned.
- H+_H [extracellular] + L Citrulline [extracellular] <-> H+_H [cytosol] + L Citrulline [cytosol]. L-Citrulline transport in via proton symport, no gene assigned.
- 2 H+_H [extracellular] + Carbamoyl phosphate_CH3NO5P [extracellular] <-> 2 H+_H [cytosol] + Carbamoyl phosphate_CH3NO5P [cytosol]. Carbamoyl phosphate transport in via proton symport, no gene assigned.
- H+_H [extracellular] + L Gulono 1,4 lactone [extracellular] <-> H+_H [cytosol] + L Gulono 1,4 lactone [cytosol]. L-Gulonolactone transport in via proton symport, no gene assigned.
- H+_H [extracellular] + Palatinose_C12H22O11 [extracellular] <-> H+_H [cytosol] + Palatinose_C12H22O11 [cytosol]. Palatinose transport in via proton symport, no gene assigned.
- H+_H [extracellular] + Ethanolamine phosphate [extracellular] <-> H+_H [cytosol] + Ethanolamine phosphate [cytosol]. O-Phosphoryl-Ethanolamine transport in via proton symport, no gene assigned.
- H+_H [extracellular] + Trimetaphosphate_O9P3 [extracellular] <-> H+_H [cytosol] + Trimetaphosphate_O9P3 [cytosol]. TMP transport in/out via proton symport, no gene assigned.
- H+_H [extracellular] + L Threonine O 3 phosphate [extracellular] <-> H+_H [cytosol] + L Threonine O 3 phosphate [cytosol]. L-Threonine phosphate transport in via proton symport, no gene assigned.
- H+_H [extracellular] + 2',3' Cyclic UMP [extracellular] <-> H+_H [cytosol] + 2',3' Cyclic UMP [cytosol]. 2',3'-Cyclic UMP transport in via proton symport, no gene assigned.
- H+_H [extracellular] + 3' AMP [extracellular] <-> H+_H [cytosol] + 3' AMP [cytosol]. 3'-AMP transport in/out via proton symport, no gene assigned.
- H+_H [extracellular] + dTMP_C10H14N2O8P [extracellular] <-> H+_H [cytosol] + dTMP_C10H14N2O8P [cytosol]. dTMP transport in/out via proton symport, no gene assigned.
- H+_H [extracellular] + 6 Phospho D gluconate [extracellular] <-> H+_H [cytosol] + 6 Phospho D gluconate [cytosol]. 6-Phospho-D-gluconate transport in/out via proton symport, no gene assigned.
- H+_H [extracellular] + Cytidine 2' phosphate [extracellular] <-> H+_H [cytosol] + Cytidine 2' phosphate [cytosol]. Cytidine- 2'- Monophosphate transport in via proton symport, no gene assigned.
- H+_H [extracellular] + D Glutamate [extracellular] <-> H+_H [cytosol] + D Glutamate [cytosol]. D-glutamate transport in via proton symport, no gene assigned.
- H+_H [extracellular] + Guanosine 3' phosphate [extracellular] <-> H+_H [cytosol] + Guanosine 3' phosphate [cytosol]. Guanosine 3'-phsophate transport in/out via proton symport, no gene assigned.
- Acetate_C2H3O2 [extracellular] + H+_H [extracellular] <-> Acetate_C2H3O2 [cytosol] + H+_H [cytosol]. acetate transport in/out via proton symport (EC 2.A.1.13.-), no gene assigned.
- H+_H [extracellular] + L Sorbose [extracellular] <-> H+_H [cytosol] + L Sorbose [cytosol]. L-sorbose reversible transport, no gene assigned.
- H+_H [extracellular] + L Threonine [extracellular] <-> H+_H [cytosol] + L Threonine [cytosol]. THRt2, no gene assigned.
- H+_H [extracellular] + D O Phosphoserine [extracellular] <-> H+_H [cytosol] + D O Phosphoserine [cytosol]. D-O-Phosphoserine transport in/out via proton symport, no gene assigned.
- H+_H [extracellular] + Adenosine 2' phosphate [extracellular] <-> H+_H [cytosol] + Adenosine 2' phosphate [cytosol]. Adenosine- 2'-Monophosphate transport in via proton symport, no gene assigned.
- H+_H [extracellular] + UMP_C9H12N2O9P [extracellular] <-> H+_H [cytosol] + UMP_C9H12N2O9P [cytosol]. UMP transport in via proton symport, no gene assigned.
- H+_H [extracellular] + D Mannose 1 phosphate [extracellular] <-> H+_H [cytosol] + D Mannose 1 phosphate [cytosol]. MAN1P transport in/out via proton symport, no gene assigned.
- H+_H [extracellular] + Uridine 2' phosphate [extracellular] <-> H+_H [cytosol] + Uridine 2' phosphate [cytosol]. Uridine 2'-phosphate transport in via proton symport, no gene assigned.
- H+_H [extracellular] + phosphoserine_C3H7NO6P [extracellular] <-> H+_H [cytosol] + phosphoserine_C3H7NO6P [cytosol]. O-Phospho-L-serine transport in via proton symport, no gene assigned.
- H+_H [extracellular] + Choline phosphate [extracellular] <-> H+_H [cytosol] + Choline phosphate [cytosol]. Phosphoryl Choline transport in via proton symport, no gene assigned.
- H+_H [extracellular] + 2 Phosphoglycolate [extracellular] <-> H+_H [cytosol] + 2 Phosphoglycolate [cytosol]. 2-Phosphoglycolate transport in/out via proton symport, no gene assigned.
- 2 H+_H [extracellular] + meso Tartaric acid [extracellular] <-> 2 H+_H [cytosol] + meso Tartaric acid [cytosol]. meso-Tartrate transport in via proton symport, no gene assigned.
- H+_H [extracellular] + GMP_C10H13N5O8P [extracellular] <-> H+_H [cytosol] + GMP_C10H13N5O8P [cytosol]. GMP transport via proton symport, no gene assigned.
- H+_H [extracellular] + Phenethylamine_C8H12N [extracellular] <-> Phenethylamine_C8H12N [cytosol] + H+_H [cytosol]. Phenethylamine transport in via proton symport, no gene assigned.
- H+_H [extracellular] + 2',3' Cyclic AMP [extracellular] <-> H+_H [cytosol] + 2',3' Cyclic AMP [cytosol]. 2',3'-Cyclic AMP transport in via proton symport, no gene assigned.
- H+_H [extracellular] + Acetoacetate_C4H5O3 [extracellular] <-> H+_H [cytosol] + Acetoacetate_C4H5O3 [cytosol]. acetoacetate transport via proton symport, no gene assigned.
- H+_H [extracellular] + 3' UMP [extracellular] <-> H+_H [cytosol] + 3' UMP [cytosol]. 3'-UMP transport in via proton symport, no gene assigned.
- H+_H [extracellular] + N Acetylneuraminate [extracellular] <-> H+_H [cytosol] + N Acetylneuraminate [cytosol]. N-acetylneuraminate proton symport, no gene assigned.
- H+_H [extracellular] + 3 Phospho D glycerate [extracellular] <-> H+_H [cytosol] + 3 Phospho D glycerate [cytosol]. 3-Phospho-D-glycerate transport in/out via proton symport, no gene assigned.
- H+_H [extracellular] + Dextrin_C36H62O31 [extracellular] <-> H+_H [cytosol] + Dextrin_C36H62O31 [cytosol]. Dextrin transport in via proton symport, no gene assigned.
- H+_H [extracellular] + Raffinose_C18H32O16 [extracellular] <-> H+_H [cytosol] + Raffinose_C18H32O16 [cytosol]. Raffinose transport in via proton symport, no gene assigned.
- H+_H [extracellular] + 2',3' Cyclic CMP [extracellular] <-> H+_H [cytosol] + 2',3' Cyclic CMP [cytosol]. 2',3'-Cyclic CMP transport in via proton symport, no gene assigned.
- Pyrophosphate_H2O7P2 [extracellular] + 2 H+_H [extracellular] <-> Pyrophosphate_H2O7P2 [cytosol] + 2 H+_H [cytosol]. Pyrophosphate transport in via proton symport, no gene assigned.
- AMP_C10H13N5O7P [extracellular] + H+_H [extracellular] <-> AMP_C10H13N5O7P [cytosol] + H+_H [cytosol]. AMP transport in/out via proton symport, no gene assigned.
- H+_H [extracellular] + D Galactose [extracellular] <-> H+_H [cytosol] + D Galactose [cytosol]. D-galactose transport in via proton symport, no gene assigned.
- Succinate_C4H4O4 [extracellular] + H+_H [extracellular] <-> Succinate_C4H4O4 [cytosol] + H+_H [cytosol]. succinate transporter in/out via proton symport (EC 2.A.56.-.-), no gene assigned.
- H+_H [extracellular] + D Sorbitol [extracellular] <-> H+_H [cytosol] + D Sorbitol [cytosol]. D-sorbitol transport in via proton symport, no gene assigned.
- H+_H [extracellular] + Fumarate_C4H2O4 [extracellular] <-> H+_H [cytosol] + Fumarate_C4H2O4 [cytosol]. fumarate transport in/out via proton symport (EC 2.A.56.-.-), no gene assigned.
- H+_H [extracellular] + D Xylose [extracellular] <-> H+_H [cytosol] + D Xylose [cytosol]. D-xylose transport in via proton symport, no gene assigned.
- H+_H [extracellular] + 3 aminobutanoic acid [extracellular] <-> H+_H [cytosol] + 3 aminobutanoic acid [cytosol]. 3-aminobutyrate transport in via proton symport, no gene assigned.
- H+_H [extracellular] + Ethanolamine_C2H8NO [extracellular] <-> H+_H [cytosol] + Ethanolamine_C2H8NO [cytosol]. ethanolamine transport in/out via proton symport (EC 2.A.3.5.-), no gene assigned.
- H+_H [extracellular] + 4 Aminobutanoate [extracellular] <-> H+_H [cytosol] + 4 Aminobutanoate [cytosol]. 4-aminobutyrate transport in via proton symport, no gene assigned.
- H+_H [extracellular] + Urate_C5H4N4O3 [extracellular] <-> H+_H [cytosol] + Urate_C5H4N4O3 [cytosol]. Uric acid permease, no gene assigned.
- H+_H [extracellular] + Salicylate_C7H5O3 [extracellular] <-> H+_H [cytosol] + Salicylate_C7H5O3 [cytosol]. 4-aminobutyrate transport in via proton symport, no gene assigned.
- H+_H [cytosol] + Acetamide_C2H5NO [cytosol] <-> H+_H [extracellular] + Acetamide_C2H5NO [extracellular]. Acetamide transport in via proton symport, no gene assigned.
- H+_H [extracellular] + Thiamin_C12H17N4OS [extracellular] -> H+_H [cytosol] + Thiamin_C12H17N4OS [cytosol]. Thiamine transport in via proton symport, encoded by (MUY_02572) or (MUY_00731) or (MUY_03297).
- H+_H [extracellular] + L Homoserine [extracellular] <-> H+_H [cytosol] + L Homoserine [cytosol]. L_Homoserine transport in via proton symport, no gene assigned.
- H+_H [extracellular] + L Carnitine [extracellular] <-> H+_H [cytosol] + L Carnitine [cytosol]. Carnitine transport in via proton symport, no gene assigned.
- H+_H [extracellular] + Ethanol_C2H6O [cytosol] <-> H+_H [cytosol] + Ethanol_C2H6O [extracellular]. ethanol transport out via proton antiport, no gene assigned.
- H+_H [extracellular] + 5 Methylthio D ribose [extracellular] <-> H+_H [cytosol] + 5 Methylthio D ribose [cytosol]. 5-Methylthio-D-ribose transport in/out via proton symport, no gene assigned.
- H+_H [cytosol] + Adenine_C5H5N5 [cytosol] <-> H+_H [extracellular] + Adenine_C5H5N5 [extracellular]. adenine transport in via proton symport, no gene assigned.
- H+_H [extracellular] + Potassium_K [extracellular] -> H+_H [cytosol] + Potassium_K [cytosol]. potassium irreversible transport via proton symporter (EC 2.A.37.-.-), encoded by (MUY_01509 and MUY_01671) or (MUY_04140).
- H+_H [extracellular] + (R,R) Butane 2,3 diol [extracellular] <-> H+_H [cytosol] + (R,R) Butane 2,3 diol [cytosol]. Butanediol transport in/out via proton symport, no gene assigned.
- H+_H [extracellular] + L Asparagine [extracellular] <-> H+_H [cytosol] + L Asparagine [cytosol]. L-asparagine transport in via proton symport, no gene assigned.
- H+_H [extracellular] + Chorismate_C10H8O6 [extracellular] <-> H+_H [cytosol] + Chorismate_C10H8O6 [cytosol]. chorismate transport in/out via proton symport, no gene assigned.
- H+_H [extracellular] + L Tyrosine [extracellular] <-> H+_H [cytosol] + L Tyrosine [cytosol]. TYRt6 (EC 2.A.3.1.-), no gene assigned.
- H+_H [extracellular] + Cys Gly [extracellular] <-> H+_H [cytosol] + Cys Gly [cytosol]. Cys-Gly transport in via symport, no gene assigned.
- H+_H [extracellular] + 4-Hydroxyphenylacetate_C8H7O3 [extracellular] <-> H+_H [cytosol] + 4-Hydroxyphenylacetate_C8H7O3 [cytosol]. 4-Hydroxyphenylacetate transport in via proton symport, no gene assigned.
- H+_H [extracellular] + N Acetyl D galactosamine [extracellular] <-> H+_H [cytosol] + N Acetyl D galactosamine [cytosol]. N_Acetyl_D_galactosamine transport in via proton symport, no gene assigned.
- H+_H [extracellular] + Stachyose_C24H42O21 [extracellular] <-> H+_H [cytosol] + Stachyose_C24H42O21 [cytosol]. Stachyose transport in via proton symport, no gene assigned.
- H+_H [extracellular] + Oxalate_C2O4 [extracellular] <-> H+_H [cytosol] + Oxalate_C2O4 [cytosol]. Oxalate transport, no gene assigned.
- H+_H [extracellular] + (R,R) Tartaric acid [extracellular] <-> H+_H [cytosol] + (R,R) Tartaric acid [cytosol]. (R,R)_Tartaric_acid transport, no gene assigned.
- H+_H [cytosol] + N Acetyl L glutamate [cytosol] <-> H+_H [extracellular] + N Acetyl L glutamate [extracellular]. N_Acetyl_L_glutamate transport in via proton symport, no gene assigned.
- L Arginine [extracellular] + H+_H [extracellular] -> L Arginine [cytosol] + H+_H [cytosol]. ARGt2, encoded by (MUY_03652) or (MUY_00399).
- L Phenylalanine [extracellular] + H+_H [extracellular] <-> L Phenylalanine [cytosol] + H+_H [cytosol]. L_Phenylalanine transport (EC 2.A.3.1.-), no gene assigned.
- 3',5' Cyclic AMP [extracellular] + H+_H [extracellular] <-> 3',5' Cyclic AMP [cytosol] + H+_H [cytosol]. 3 5 cyclic nucleotide phosphodiesterase (EC 3.1.4.17), no gene assigned.
- myo Inositol hexakisphosphate [extracellular] + H+_H [extracellular] <-> myo Inositol hexakisphosphate [cytosol] + H+_H [cytosol]. myo_Inositol_hexakisphosphate transport (EC 3.1.4.17), no gene assigned.
- H+_H [extracellular] + Thiosulfate_O3S2 [extracellular] <-> H+_H [cytosol] + Thiosulfate_O3S2 [cytosol]. Thiosulfate transport in via proton symport, no gene assigned.
- H+_H [extracellular] + 2 Oxobutanoate [extracellular] <-> H+_H [cytosol] + 2 Oxobutanoate [cytosol]. 2_Oxobutanoate transport in via proton symport, no gene assigned.
- H+_H [extracellular] + Cystathionine_C7H14N2O4S [extracellular] <-> H+_H [cytosol] + Cystathionine_C7H14N2O4S [cytosol]. Cystathionine transport in via proton symport, no gene assigned.
- H+_H [extracellular] + Glutathione_C10H16N3O6S [extracellular] <-> H+_H [cytosol] + Glutathione_C10H16N3O6S [cytosol]. Glutathione transport in via proton symport, no gene assigned.
- H+_H [extracellular] + Diacetyl_C4H6O2 [extracellular] <-> H+_H [cytosol] + Diacetyl_C4H6O2 [cytosol]. Diacetyl transport in via proton symport, no gene assigned.
- H+_H [extracellular] + Agmatine_C5H16N4 [extracellular] <-> H+_H [cytosol] + Agmatine_C5H16N4 [cytosol]. Agmatine transport in/out via proton symport, no gene assigned.
- H+_H [extracellular] + Acetoin_C4H8O2 [extracellular] <-> H+_H [cytosol] + Acetoin_C4H8O2 [cytosol]. Acetoin transport in via proton symport, no gene assigned.
- H+_H [extracellular] + poly gamma glutamic acid (C5H7O)n [extracellular] <-> H+_H [cytosol] + poly gamma glutamic acid (C5H7O)n [cytosol]. PGA reversible transport via proton symport, no gene assigned.
- L Ornithine [extracellular] + H+_H [extracellular] -> L Ornithine [cytosol] + H+_H [cytosol]. ornithine transport in via proton symport, encoded by MUY_03652.
- CMP_C9H13N3O8P [extracellular] + H+_H [extracellular] -> CMP_C9H13N3O8P [cytosol] + H+_H [cytosol]. CMP transport in/out via proton symport, no gene assigned.
- H+_H [extracellular] + Putrescine_C4H14N2 [extracellular] -> H+_H [cytosol] + Putrescine_C4H14N2 [cytosol]. Putrescine transport in via proton symport, no gene assigned.
- H+_H [extracellular] + Butanoic acid [extracellular] -> H+_H [cytosol] + Butanoic acid [cytosol]. Butanoic_acid transport, no gene assigned.
- Potassium_K [extracellular] <-> Potassium_K [cytosol]. Potassium uptake (EC 1.A.1.-.-), no gene assigned.
- H2O_H2O [cytosol] + ATP_C10H13N5O13P3 [cytosol] + Deoxyribose_C5H10O4 [extracellular] -> ADP_C10H13N5O10P2 [cytosol] + Orthophosphate_HO4P [cytosol] + H+_H [cytosol] + Deoxyribose_C5H10O4 [cytosol]. Deoxyribose transport via ABC system (EC 3.6.3.17), encoded by MUY_03977 and MUY_03978 and MUY_03979 and MUY_03980.
- 2 Orthophosphate_HO4P [cytosol] + D Glucose 6 phosphate [extracellular] <-> 2 Orthophosphate_HO4P [extracellular] + D Glucose 6 phosphate [cytosol]. Glucose-6-phosphate transport via phosphate antiport, no gene assigned.
- D Glucose [extracellular] + Phosphoenolpyruvate_C3H3O6P [cytosol] <-> Pyruvate_C3H3O3 [cytosol] + D Glucose 6 phosphate [cytosol]. Glucose-phosphotransferase (PTS) system (EC 2.7.1.69), encoded by (MUY_01604 and MUY_01605 and MUY_01606) or (MUY_00901 and MUY_01605 and MUY_01606) or (MUY_00176 and MUY_01605 and MUY_01606) or (MUY_01605 and MUY_01606).
- Phosphoenolpyruvate_C3H3O6P [cytosol] + Cellobiose_C12H22O11 [extracellular] <-> Pyruvate_C3H3O3 [cytosol] + 6 Phospho beta D glucosyl (1,4) D glucose [cytosol]. cellobiose transport via PEP:Pyr PTS (EC 2.7.1.69), encoded by (MUY_04236 and MUY_04238) or (MUY_04236 and MUY_04237 and MUY_04238) or (MUY_02631 and MUY_02630 and MUY_02629).
- Phosphoenolpyruvate_C3H3O6P [cytosol] + D Glucosamine [extracellular] <-> Pyruvate_C3H3O3 [cytosol] + D Glucosamine 6 phosphate [cytosol]. D-glucosamine transport via PEP:Pyr PTS (EC 2.7.1.69), encoded by MUY_01605 and MUY_01606.
- D Glucosamine 6 phosphate [extracellular] <-> D Glucosamine 6 phosphate [cytosol]. D-glucosamine 6-phosphate reversible uniport, no gene assigned.
- Phosphoenolpyruvate_C3H3O6P [cytosol] + D Fructose [extracellular] <-> Pyruvate_C3H3O3 [cytosol] + D Fructose 1 phosphate [cytosol]. D-fructose transport via PEP:Pyr PTS (EC 2.7.1.69), encoded by (MUY_01605 and MUY_01660 and MUY_02960) or (MUY_01605 and MUY_02960 and MUY_02961 and MUY_02962 and MUY_02963).
- Phosphoenolpyruvate_C3H3O6P [cytosol] + Salicin_C13H18O7 [extracellular] <-> Pyruvate_C3H3O3 [cytosol] + Salicin 6 phosphate [cytosol]. salicin transport via PEP:Pyr PTS (EC 2.7.1.69), encoded by MUY_01605 and MUY_01606 and MUY_04361.
- Phosphoenolpyruvate_C3H3O6P [cytosol] + alpha,alpha Trehalose [extracellular] <-> Pyruvate_C3H3O3 [cytosol] + alpha,alpha' Trehalose 6 phosphate [cytosol]. trehalose transport via PEP:Pyr PTS (EC 2.7.1.69), encoded by MUY_01605 and MUY_01606 and MUY_00838.
- Phosphoenolpyruvate_C3H3O6P [cytosol] + D Mannose [extracellular] <-> Pyruvate_C3H3O3 [cytosol] + D Mannose 6 phosphate [cytosol]. D-mannose transport via PEP:Pyr PTS (EC 2.7.1.69), encoded by MUY_02145 and MUY_01605 and MUY_01606.
- Phosphoenolpyruvate_C3H3O6P [cytosol] + Sucrose_C12H22O11 [extracellular] <-> Pyruvate_C3H3O3 [cytosol] + Sucrose 6 phosphate [cytosol]. sucrose transport via PEP:Pyr PTS, encoded by MUY_01605 and MUY_01606 and MUY_04156.
- Phosphoenolpyruvate_C3H3O6P [cytosol] + Mannitol_C6H14O6 [extracellular] <-> Pyruvate_C3H3O3 [cytosol] + D Mannitol 1 phosphate [cytosol]. mannitol transport via PEP:Pyr PTS (EC 2.7.1.69), encoded by MUY_01605 and MUY_01606 and MUY_00482.
- Phosphoenolpyruvate_C3H3O6P [cytosol] + Maltose_C12H22O11 [extracellular] <-> Pyruvate_C3H3O3 [cytosol] + Maltose 6' phosphate [cytosol]. maltose transport via PEP:Pyr PTS, encoded by MUY_01605 and MUY_01606 and MUY_00901.
- Phosphoenolpyruvate_C3H3O6P [cytosol] + Arbutin_C12H16O7 [extracellular] <-> Pyruvate_C3H3O3 [cytosol] + Arbutin 6 phosphate [cytosol]. arbutin transport via PEP:Pyr PTS (EC 2.7.1.69), encoded by MUY_01605 and MUY_01606 and MUY_04361.
- 2 Orthophosphate_HO4P [cytosol] + D fructose 6 phosphate [extracellular] <-> 2 Orthophosphate_HO4P [extracellular] + D fructose 6 phosphate [cytosol]. Fructose-6-phosphate transport via phosphate antiport, no gene assigned.
- 2 Orthophosphate_HO4P [cytosol] + D Glucose 1 phosphate [extracellular] <-> 2 Orthophosphate_HO4P [extracellular] + D Glucose 1 phosphate [cytosol]. Glucose-1-phosphate transport via phosphate antiport, no gene assigned.
- Orthophosphate_HO4P [extracellular] + 3 Sodium_Na [extracellular] <-> Orthophosphate_HO4P [cytosol] + 3 Sodium_Na [cytosol]. PIt8 (EC 2.A.58.-.-), encoded by MUY_02806.
- L Proline [extracellular] + Sodium_Na [extracellular] <-> L Proline [cytosol] + Sodium_Na [cytosol]. Na+:proline symport, encoded by (MUY_00772) or (MUY_00349).
- L Alanine [extracellular] + Sodium_Na [extracellular] <-> L Alanine [cytosol] + Sodium_Na [cytosol]. Sodium-alaninie symporter, encoded by MUY_00837.
- H2O_H2O [cytosol] + ATP_C10H13N5O13P3 [cytosol] + Betaine_C5H11NO2 [extracellular] -> ADP_C10H13N5O10P2 [cytosol] + Orthophosphate_HO4P [cytosol] + H+_H [cytosol] + Betaine_C5H11NO2 [cytosol]. Betaine-ABC transport (EC 3.A.1.12.-), encoded by MUY_02700 and MUY_02699 and MUY_02698.
- H2O_H2O [cytosol] + ATP_C10H13N5O13P3 [cytosol] + 2 (beta D Glucosyl) sn glycerol [extracellular] -> ADP_C10H13N5O10P2 [cytosol] + Orthophosphate_HO4P [cytosol] + H+_H [cytosol] + 2 (beta D Glucosyl) sn glycerol [cytosol]. 2-(beta-D-Glucosyl)-sn-glycerol ABC transport, encoded by (MUY_01190 and MUY_01191 and MUY_01192) or (MUY_01095).
- H2O_H2O [cytosol] + ATP_C10H13N5O13P3 [cytosol] + Vitamin B12 [extracellular] -> ADP_C10H13N5O10P2 [cytosol] + Orthophosphate_HO4P [cytosol] + H+_H [cytosol] + Vitamin B12 [cytosol]. Vitamin ABC transport, encoded by MUY_03634 and MUY_03635 and MUY_03636.
- H2O_H2O [cytosol] + ATP_C10H13N5O13P3 [cytosol] + Methanesulfonic acid [extracellular] -> ADP_C10H13N5O10P2 [cytosol] + Orthophosphate_HO4P [cytosol] + H+_H [cytosol] + Methanesulfonic acid [cytosol]. methanesulfonate transport via ABC system, encoded by MUY_00968 and MUY_00969 and MUY_00970.
- H2O_H2O [cytosol] + ATP_C10H13N5O13P3 [cytosol] + Fe2+_Fe [extracellular] -> ADP_C10H13N5O10P2 [cytosol] + Orthophosphate_HO4P [cytosol] + H+_H [cytosol] + Fe2+_Fe [cytosol]. iron (II) transport via ABC system, encoded by (MUY_04040 and MUY_04041 and MUY_04042) or (MUY_00440 and MUY_00441 and MUY_00442 and MUY_00443).